AlgW protein (algW, PA4446)

Organism: Pseudomonas aeruginosa PAO1
General function: cellular protein metabolic process, response to stimulus, proteolysis
Specific function: protein binding, serine-type endopeptidase activity, catalytic activity, peptidase activity

Gene Ontology:
Function: protein binding; serine-type endopeptidase activity; catalytic activity; peptidase activity
Process: cellular protein metabolic process; response to stimulus; proteolysis